Relations of Homo sapiens OR6C1 in Comparative Toxicogenomics Database, through Pathway Commons

OR6C1 is affected by aflatoxin B1 [PMID 27153756]; benzo[a]pyrene [PMID 27901495]; bisphenol A [PMID 29275510, 31601247].